γ-glutamyl cycle

Organism: Mus musculus
Source: MouseCyc (gene list; steps from MetaCyc)

Identifier: PWY-4041
Synonyms: γ-glutamyl cycle; glutathione metabolism
Pathway class: Reductant Biosynthesis
Sub-pathways: glutathione biosynthesis
Expected taxonomic range: Metazoa; Fungi
Key reactions: gamma-glutamyl cyclotransferase
References: PMID 8145281, 9027, 3053703, 12606554, 11544348, 1970635, 11399772, 9755286

Summary (from the reference record of this pathway):
General Background

Thiols play several major roles in the cell; they help maintain the redox balance, keeping a reduced environment (see the pathway glutathione redox reactions II), they fight reactive oxygen and nitrogen species, and they are involved in the detoxification of many other toxins and stress-inducing factors.

In most organisms the major thiol is the tripeptide glutathione (γ-Glu-Cys-Gly, known as GSH). The intracellular concentration of GSH ranges from 0.5-10 mM. Most of the non-protein cysteine is stored in the form of GSH, since free L-cysteine auto-oxidizes rapidly to L-cystine, producing potentially toxic oxygen radicals [PMID 11544348].

In the process of reducing other molecules (such as peroxides) two molecules of GSH are condensed into a single molecule of the oxidized form glutathione disulfide (see glutathione redox reactions II). In eukaryotes this reaction is catalyzed by the enzyme glutathione peroxidase (for example, see glutathione peroxidase 1). Recently, glutathione-dependent peroxidases have been discovered in several prokaryotes as well [PMID 11399772, 12606554]. The disulfide is reduced back to GSH by the action of glutathione reductase. Most of the glutathione pool is kept in the reduced form. In Escherichia coli, the ratio of reduced to oxidized glutathione is 200:1 [PMID 11544348].

GSH is active against toxins by a process that involves multiple enzyme, and in the case of eukaryotes, occurs across multiple organs. Toxins are conjugated to GSH by a dedicated enzyme, resulting in a cysteine-toxin conjugate (this occurs in the liver in eukaryotes). The conjugate is acetylated (in the kidney), and cleaved, resulting in a part of the glutatione molecule and a mercapturate form of the toxin, which is excreted out of the cell (see glutathione-mediated detoxification I) [PMID 8145281].

In addition, low molecular weight thiols have been found to be involved in a few other cellular process, including DNA synthesis [PMID 1970635] and formaldehyde reduction (see formaldehyde oxidation II (glutathione-dependent) [Patel98].

While GSH is the major thiol in eukaryotic organisms, Gram negative bacteria and the majority of Gram positive bacteria, it is not universal. In some organisms other thiols have taken its role, including coenzyme M, trypanothione, ergothioneine, mycothiol and the ovothiols.

About This Pathway

In mammals, the intracellular synthesis of glutathione and its utilization are linked by the γ-glutamyl cycle, which is composed of six enzyme-catalyzed reactions. The first two reactions are responsible for GSH biosynthesis - in the first step, which is catalyzed by glutamate--cysteine ligase, an amide linkage is formed between L-cysteine and L-glutamate. glutathione synthetase then catalyzes the reaction between glycine and the cysteine carboxyl of the γ-L-glutamyl-L-cysteine dipeptide to form GSH.

The second part of the pathway consists of glutathione degradation, and occurs outside of the cell. The enzymes that catalyze its breakdown are γ-glutamyltransferase 1 and different dipeptidases, which are membrane-bound proteins located predominantly on the apical surface of epithelial tissues in mammals. γ-glutamyltransferase 1 is the only enzyme that can remove the γ-glutamyl moiety from GSH under physiological conditions, while the dipeptidases (EC 3.4.11.2) remove the glycyl moiety. The breakdown products (glutamate, glycine, and cysteine) can be reabsorbed into the cell and used for additional GSH synthesis (by EC 6.3.22 and EC 6.3.2.3) [PMID 9027, 9755286].

Steps:
1. L-cysteinylglycine + H2O => L-cysteine + glycine (EC 3.4.13.18; RXN-6622)
   follows step 5
2. 5-oxo-L-proline + 2 H2O + ATP => H+ + L-glutamate + phosphate + ADP (EC 3.5.2.9; 5-OXOPROLINASE-ATP-HYDROLYSING-RXN)
   follows step 6
[glutathione biosynthesis]
3. L-glutamate + L-cysteine + ATP => γ-L-glutamyl-L-cysteine + ADP + phosphate + H+ (EC 6.3.2.2; GLUTCYSLIG-RXN)
4. glycine + γ-L-glutamyl-L-cysteine + ATP => glutathione + ADP + phosphate + H+ (EC 6.3.2.3; GLUTATHIONE-SYN-RXN)
5. glutathione + a proteinogenic amino acid => an α-(γ-L-glutamyl)-L-amino acid + L-cysteinylglycine (EC 2.3.2.2; RXN-6601)
6. an α-(γ-L-glutamyl)-L-amino acid => an L-amino acid + 5-oxo-L-proline (EC 4.3.2.9; GAMMA-GLUTAMYLCYCLOTRANSFERASE-RXN)

Genes (11): Gss, Gclc, Gclm, Anpep, Ggt7, Ggt5, Ggt1, Ggt2, Ggt6, Oplah, Ggct
